# Early growth response protein 1 (EGR1, UniProt P18146)

Organism: Homo sapiens

## Function
Transcriptional regulator. Recognizes and binds to the DNA sequence 5'-CGCCCCCGC-3'(EGR-site). Activates the transcription of target genes whose products are required for mitogenesis and differentiation.

## Reactions it takes part in
ERK1, ERK2 => Early growth response protein 1

## Regulation
Mitogen-activated protein kinase activates (+) Early growth response protein 1
Early growth response protein 1 activates (+) Lutropin subunit beta
Early growth response protein 1 activates (+) Glycoprotein hormones alpha chain
Early growth response protein 1 activates (+) Follitropin subunit beta
[Phosphate:Mitogen-activated protein kinase 1] activates (+) [Phosphate:Early growth response protein 1:ELK1]
[Phosphate:Early growth response protein 1:ELK1] activates (+) Lutropin subunit beta
[Phosphate:Early growth response protein 1:ELK1] activates (+) Glycoprotein hormones alpha chain
[Phosphate:Early growth response protein 1:ELK1] activates (+) Follitropin subunit beta